Compound: 17-Hydroxy-3-oxo-19-nor-5beta,17alpha-pregnane-21-carboxylic acid, gamma-lactone
KEGG compound C14984

[Properties]
* Formula: C21H30O3
* Exact mass: 330.2195
* Mol weight: 330.46

[Cross-references]
* PubChem: 17395982
* ChEBI: 79508
* J-GLOBAL: J2.791.453E
